One subsystem of iAM_Pf480, a genome-scale metabolic model of Plasmodium falciparum 3D7: 1 reaction and 2 genes.
The model file names no subsystems; reactions are grouped by the subsystem or pathway that their identifiers have in BiGG, VMH, KEGG or MetaCyc, so a group may be only a fragment of its pathway.

reaction | equation | compartment | EC | gene rule | PMID
Triosephosphate isomerase | Dihydroxyacetone phosphate <-> Glyceraldehyde 3-phosphate | chloroplast | 5.3.1.1 | TIM or PF3D7_0318800 | -

Subsystem: Glycolysis / Gluconeogenesis;Carbon fixation